Organism: Homo sapiens
Type: enzyme
EC: 2.7.7.49
Location: Nucleus; Nucleus; Nucleus; Cytoplasm; nucleolus; Chromosome; nucleoplasm; telomere
General function: Involved in RNA binding
Specific function: Telomerase is a ribonucleoprotein enzyme essential for the replication of chromosome termini in most eukaryotes. Active in progenitor and cancer cells. Inactive, or very low activity, in normal somatic cells. Catalytic component of the teleromerase holoenzyme complex whose main activity is the elongation of telomeres by acting as a reverse transcriptase that adds simple sequence repeats to chromosome ends by copying a template sequence within the RNA component of the enzyme. Catalyzes the RNA-dependent extension of 3'-chromosomal termini with the 6-nucleotide telomeric repeat unit, 5'-TTAGGG-3'. The catalytic cycle involves primer binding, primer extension and release of product once the template boundary has been reached or nascent product translocation followed by further extension. More active on substrates containing 2 or 3 telomeric repeats. Telomerase activity is regulated by a number of factors including telomerase complex-associated proteins, chaperones and polypeptide modifiers. Modulates Wnt signaling. Plays important roles in aging and antiapoptosis.
Domains: RVT_1 (PF00078), Telomerase_RBD (PF12009)

Reactions
Deoxynucleoside triphosphate + DNA(n) = Pyrophosphate + DNA(n + 1) (experimental data)

Associated metabolites
Pyrophosphate; Phosphate

Pathways
Human T-cell leukemia virus 1 infection (map05166)

Gene Ontology
Biological process: telomere maintenance via telomerase; telomere formation via telomerase; replicative senescence; DNA strand elongation; negative regulation of apoptotic process
Cellular component: nuclear telomere cap complex; telomerase holoenzyme complex; PML body; cytoplasm; nucleolus; nucleoplasm
Component: membrane-bounded organelle; nucleus; intracellular membrane-bounded organelle; organelle
Function: rna-directed dna polymerase activity; telomeric template rna reverse transcriptase activity; binding; dna polymerase activity; catalytic activity; transferase activity; transferase activity, transferring phosphorus-containing groups; nucleic acid binding; dna binding; nucleotidyltransferase activity; rna binding
Molecular function: telomeric template RNA reverse transcriptase activity; telomeric RNA binding; telomeric DNA binding; metal ion binding; protein homodimerization activity
Process: rna-dependent dna replication; cellular macromolecule metabolic process; dna metabolic process; dna replication; macromolecule metabolic process; metabolic process

References
PMID 16094384, PMID 16565220, PMID 19179534, PMID 12808100, PMID 11274138, PMID 9288757, PMID 9252327, PMID 10333526, PMID 12869302, PMID 14654914, PMID 8676067, PMID 9389643, PMID 9443919, PMID 11029039, PMID 15044100, PMID 14963003, PMID 15138842, PMID 15371412, PMID 15082768, PMID 15805468, PMID 15857955, PMID 17026956, PMID 17548608, PMID 18082603, PMID 17296728, PMID 17264120, PMID 18829466, PMID 19188162, PMID 19571879, PMID 19777057, PMID 16323248, PMID 15885610, PMID 15814878, PMID 16247010, PMID 16890917, PMID 16332973, PMID 16627250, PMID 16990594, PMID 17785587, PMID 17392301, PMID 17460043, PMID 19760749, PMID 19147845

Protein: Telomerase reverse transcriptase (gene TERT, UniProt O14746, HMDBP02739, locus 5p15.33); also called HEST2, TP2, Telomerase catalytic subunit, Telomerase-associated protein 2